Reaction: (2E,4Z)-5-Bromo-2-hydroxypenta-2,4-dienoic acid <-> 5-Bromo-2-oxo-4-pentenoate (SABIO-RK)
MetaNetX Reaction: MNXR172586

Leptothrix cholodnii: 2-hydroxymuconate tautomerase (EC 5.3.2.6), Lcho_3339 (B1Y2E4).
  - (2E,4Z)-5-Bromo-2-hydroxypenta-2,4-dienoic acid => 5-Bromo-2-oxo-4-pentenoate; recombinant; pH 7.3, 24 °C; kcat/Km((2E,4Z)-5-Bromo-2-hydroxypenta-2,4-dienoic acid) 4.6e+04 ± 4000 M^-1 s^-1, kcat 13.2 ± 0.5 s^-1, Km((2E,4Z)-5-Bromo-2-hydroxypenta-2,4-dienoic acid) 0.00029 ± 2.2e-05 M, concentration((2E,4Z)-5-Bromo-2-hydroxypenta-2,4-dienoic acid) 2e-05 to 0.0004 M, concentration(unknown compound) 1.4e-06 M
Pseudomonas putida: 2-hydroxymuconate tautomerase (EC 5.3.2.6), xylH (Q01468).
  - (2E,4Z)-5-Bromo-2-hydroxypenta-2,4-dienoic acid => 5-Bromo-2-oxo-4-pentenoate; recombinant; pH 7.3, 24 °C; kcat/Km((2E,4Z)-5-Bromo-2-hydroxypenta-2,4-dienoic acid) 1.8e+06 ± 2e+05 M^-1 s^-1, concentration(unknown compound) 6.6e-08 M, Km((2E,4Z)-5-Bromo-2-hydroxypenta-2,4-dienoic acid) 0.00019 ± 1.2e-05 M, kcat 340 ± 11 s^-1, concentration((2E,4Z)-5-Bromo-2-hydroxypenta-2,4-dienoic acid) 2e-05 to 0.0004 M